Flavin-dependent and - containing enzymes

Organism: Plasmodium falciparum 3D7
Source: Malaria Parasite Metabolic Pathways (MPMP)

Category: Biochemistry > Cofactors & Other Substances

Roles in the map and the genes that fill them:
- PF3D7_1450300
- PF3D7_0923200: nitric oxide synthase, putative
- PF3D7_1350400: ubiquitin-activating enzyme E1, putative
- PF3D7_1365400: adenylyltransferase and sulfurtransferase uba4, putative
- PF3D7_1225800: ubiquitin-activating enzyme E1
- PF3D7_1333200: ubiquitin-activating enzyme
- PF3D7_0817000: NEDD8-activating enzyme E1 catalytic subunit, putative
- PF3D7_1144500: SUMO-activating enzyme subunit 1
- PF3D7_1237000: SUMO-activating enzyme subunit 2
- PF3D7_0306400: FAD-dependent glycerol-3-phosphate dehydrogenase, putative
- PF3D7_0110200: FAD-linked sulfhydryl oxidase ERV1, putative
- PF3D7_0815300: FAD-dependent monooxygenase, putative
- PF3D7_0915000
- PF3D7_0923800
- PF3D7_1419800: glutathione reductase
- PF3D7_1232200: dihydrolipoyl dehydrogenase, mitochondrial
- PF3D7_0815900: dihydrolipoyl dehydrogenase, apicoplast
- PF3D7_1034400: flavoprotein subunit of succinate dehydrogenase
- PF3D7_0918800: dihydrouridine synthase, putative
- PF3D7_1408900: tRNA-dihydrouridine synthase, putative
- PF3D7_1435300: glutamate synthase [NADH], putative
- PF3D7_1139700: adrenodoxin reductase, putative
- PF3D7_1367500: NADH-cytochrome b5 reductase, putative
- PF3D7_1126100: autophagy-related protein 7, putative
- PF3D7_0623200: ferredoxin--NADP reductase
- PF3D7_0720400: ferrodoxin reductase-like protein
- PF3D7_0513600
- PF3D7_0603300: dihydroorotate dehydrogenase
- PF3D7_1242800: rab specific GDP dissociation inhibitor
- PF3D7_1038100: GDP dissociation inhibitor, putative
- PF3D7_1241600: S-adenosylmethionine mitochondrial carrier protein, SAMC
- PF3D7_0801900
- PF3D7_1211600: lysine-specific histone demethylase 1, putative
